RHEA:44216: 12-hydroxyoctadecanoate + ATP + CoA = 12-hydroxyoctadecanoyl-CoA + AMP + diphosphate

Left side:
- 12-hydroxyoctadecanoate: CHEBI:84201; formula C18H35O3, charge -1; SMILES CCCCCCC(O)CCCCCCCCCCC(=O)[O-]
- ATP [ATP(4−)]: CHEBI:30616; formula C10H12N5O13P3, charge -4; SMILES Nc1ncnc2c1ncn2[C@@H]1O[C@H](COP(=O)([O-])OP(=O)([O-])OP(=O)([O-])[O-])[C@@H](O)[C@H]1O
- CoA [coenzyme A(4−)]: CHEBI:57287; formula C21H32N7O16P3S, charge -4; SMILES CC(C)(COP(=O)([O-])OP(=O)([O-])OC[C@H]1O[C@@H](n2cnc3c(N)ncnc32)[C@H](O)[C@@H]1OP(=O)([O-])[O-])[C@@H](O)C(=O)NCCC(=O)NCCS
Right side:
- 12-hydroxyoctadecanoyl-CoA [12-hydroxyoctadecanoyl-CoA(4−)]: CHEBI:84202; formula C39H66N7O18P3S, charge -4; SMILES CCCCCCC(O)CCCCCCCCCCC(=O)SCCNC(=O)CCNC(=O)[C@H](O)C(C)(C)COP(=O)([O-])OP(=O)([O-])OC[C@H]1O[C@@H](n2cnc3c(N)ncnc32)[C@H](O)[C@@H]1OP(=O)([O-])[O-]
- AMP [adenosine 5'-monophosphate(2−)]: CHEBI:456215; formula C10H12N5O7P, charge -2; SMILES Nc1ncnc2c1ncn2[C@@H]1O[C@H](COP(=O)([O-])[O-])[C@@H](O)[C@H]1O
- diphosphate [diphosphate(3−)]: CHEBI:33019; formula HO7P2, charge -3; SMILES O=P([O-])([O-])OP(=O)([O-])O
Reaction SMILES (left to right): CCCCCCC(O)CCCCCCCCCCC(=O)[O-].NC1=NC=NC2=C1N=CN2[C@@H]1O[C@H](COP(=O)([O-])OP(=O)([O-])OP(=O)([O-])[O-])[C@@H](O)[C@H]1O.CC(C)(COP(=O)([O-])OP(=O)([O-])OC[C@H]1O[C@@H](N2C=NC3=C2N=CN=C3N)[C@H](O)[C@@H]1OP(=O)([O-])[O-])[C@@H](O)C(=O)NCCC(=O)NCCS>>CCCCCCC(O)CCCCCCCCCCC(=O)SCCNC(=O)CCNC(=O)[C@H](O)C(C)(C)COP(=O)([O-])OP(=O)([O-])OC[C@H]1O[C@@H](N2C=NC3=C2N=CN=C3N)[C@H](O)[C@@H]1OP(=O)([O-])[O-].NC1=NC=NC2=C1N=CN2[C@@H]1O[C@H](COP(=O)([O-])[O-])[C@@H](O)[C@H]1O.O=P([O-])([O-])OP(=O)([O-])O
Status: approved, chemically balanced.
Gene Ontology function: GO:0004467 long-chain fatty acid-CoA ligase activity
Specific form of: a long-chain fatty acid + ATP + CoA = a long-chain fatty acyl-CoA + AMP + diphosphate (RHEA:15421)

Enzymes curated in Swiss-Prot (2 proteins, 1 organisms):
- Mycobacterium tuberculosis (strain ATCC 25618 / H37Rv): fadD6, Medium/long-chain-fatty-acid--CoA ligase FadD6 (O05307; physiological direction left-to-right; experimental; PMID:15984864); fadD19, Medium/long-chain-fatty-acid--CoA/3-oxocholest-4-en-26-oate--CoA ligase (P9WQ51; physiological direction left-to-right; experimental; PMID:15984864)

Literature: PMID:15984864
